# AKT2 (AKT serine/threonine kinase 2)

Organism: Homo sapiens
Source: iPTMnet

Substrates (phosphorylation sites) (44):
- XIAP (X-linked inhibitor of apoptosis): S87 (HPRD); S87 (neXtProt); S87 (SIGNOR); PMID 14645242
- MDM2 (MDM2 proto-oncogene): S166 (SIGNOR); S186 (SIGNOR); PMID 11504915
- EZR (ezrin): T567 (SIGNOR); PMID 15531580
- STK4 (serine/threonine kinase 4): T387 (SIGNOR); PMID 23431053
- FOXO1 (forkhead box O1): S256 (SIGNOR); T24 (SIGNOR); PMID 10377430
- MAP3K5 (mitogen-activated protein kinase kinase kinase 5): S83 (neXtProt); S83 (SIGNOR); PMID 12697749
- CD34 (CD34 molecule): S346 (neXtProt); PMID 21499536
- HSPB1 (heat shock protein family B (small) member 1): S82 (SIGNOR); PMID 19593530
- FOXO3 (forkhead box O3): S253 (SIGNOR); S315 (SIGNOR); T32 (SIGNOR); PMID 19188143
- POU5F1 (POU class 5 homeobox 1): T235 (SIGNOR); PMID 23041284
- MYO5A (myosin VA): T1650 (neXtProt); PMID 17515613
- PCBP1 (poly(rC) binding protein 1): S43 (RLIMS-P); PMID 24072492
- HTRA2 (HtrA serine peptidase 2): S212 (neXtProt); S212 (SIGNOR); PMID 17311912
- STXBP4 (syntaxin binding protein 4): S99 (neXtProt); PMID 15753124
- EIF2AK3 (eukaryotic translation initiation factor 2 alpha kinase 3): T802 (neXtProt); PMID 21954288
- AKT1S1 (AKT1 substrate 1): T246 (SIGNOR); PMID 12524439
- EIF4EBP1 (eukaryotic translation initiation factor 4E binding protein 1): T36 (neXtProt); T45 (neXtProt); PMID 20227039
- SRSF5 (serine and arginine rich splicing factor 5): S86 (neXtProt); PMID 15684423
- CDKN1B (cyclin dependent kinase inhibitor 1B): T157 (SIGNOR); PMID 12244303
- CREB1 (cAMP responsive element binding protein 1): S119 (SIGNOR); PMID 9829964
- CBY1 (chibby 1, beta catenin antagonist): S20 (neXtProt); PMID 18573912
- SIK2 (salt inducible kinase 2): S358 (neXtProt); PMID 17805301
- PITX2 (paired like homeodomain 2): T90 (neXtProt); PMID 20019746
- STK3 (serine/threonine kinase 3): T117 (SIGNOR); PMID 20231902
- PPARGC1A (PPARG coactivator 1 alpha): S571 (SIGNOR); PMID 17554339
- ANKRD2 (ankyrin repeat domain 2): S99 (neXtProt); PMID 21737686
- BAD (BCL2 associated agonist of cell death): S118 (SIGNOR); S99 (SIGNOR); PMID 10949026
- ESR1 (estrogen receptor 1): S167 (HPRD); S167 (neXtProt); PMID 11139588, 11432835, 11507039, 9528769
- BRAF (B-Raf proto-oncogene, serine/threonine kinase): S364 (SIGNOR); S428 (SIGNOR); T440 (SIGNOR); PMID 10869359
- KHSRP (KH-type splicing regulatory protein): S193 (neXtProt); PMID 17177604
- NOS3 (nitric oxide synthase 3): S615 (SIGNOR); PMID 24379783
- SH3RF1 (SH3 domain containing ring finger 1): S304 (neXtProt); S304 (SIGNOR); PMID 17535800
- TSC2 (TSC complex subunit 2): S939 (SIGNOR); T1462 (SIGNOR); PMID 12150915, 12172553, 19188143
- CASP9 (caspase 9): S196 (SIGNOR); PMID 15004527, 9812896
- FOXO4 (forkhead box O4): T32 (HPRD); T32 (SIGNOR); PMID 11313479, 19664994, 16272144
- PALLD (palladin, cytoskeletal associated protein): S1118 (neXtProt); PMID 20471940
- EDC3 (enhancer of mRNA decapping 3): S161 (neXtProt); PMID 20051463
- CTNNB1 (catenin beta 1): S552 (neXtProt); S552 (SIGNOR); PMID 17287208
- H3C1 (H3 clustered histone 1): S11 (neXtProt); S29 (neXtProt); T46 (neXtProt); PMID 22158034
- CLK2 (CDC like kinase 2): T344 (neXtProt); PMID 20074525
- GSK3B (glycogen synthase kinase 3 beta): S9 (SIGNOR); PMID 23552696
- EP300 (EP300 lysine acetyltransferase): S1834 (SIGNOR); PMID 16926151
- CHUK (component of inhibitor of nuclear factor kappa B kinase complex): T23 (HPRD); T23 (neXtProt); T23 (SIGNOR); PMID 12048203, 19609947
- FLNC (filamin C): S2233 (neXtProt); PMID 15461588
